Reactions of EC class 1.21.3 outside named pathways (BKMS-react)

- cannabidiolic acid synthase (EC 1.21.3.8): cannabinerolate + O2 = cannabidiolate + H2O2
   note: Part of the cannabinoids biosynthetic pathway of the plant |FRAME: TAX-3483|. The enzyme usually uses geranyl diphosphate as substrate, but can also use neryl diphosphate, forming cannabinerolate.; natural substrates
   ids: MetaCyc RXN-7866; BRENDA BS420441
- aureusidin synthase (EC 1.21.3.6): 2',4,4',6'-tetrahydroxychalcone + O2 = aureusidin + H2O
   note: natural substrates
   ids: KEGG R07224; BRENDA BS359437
- aureusidin synthase (EC 1.21.3.6): Eriodictyol chalcone + Oxygen <=> Bracteatin + H2O
   note: natural substrates
   ids: KEGG R08005; BRENDA BS442140
- aureusidin synthase (EC 1.21.3.6): 2 Eriodictyol chalcone + Oxygen <=> 2 Aureusidin + 2 H2O
   note: natural substrates
   ids: KEGG R07225
- isopenicillin-N synthase (EC 1.21.3.1): phenylacetyl-L-cysteinyl-D-valine + O2 = penicillin G + 2 H2O
   note: natural substrates
   ids: BRENDA BS402520